Reaction: Propane-1,3-diol:NAD+ 1-oxidoreductase
KEGG reaction R02377

[Equation]
Propane-1-ol + NAD+ <=> Propanal + NADH + H+

[Compounds]
* NAD+ (C00003, C21H28N7O14P2)
* NADH (C00004, C21H29N7O14P2)
* H+ (C00080, H)
* Propanal (C00479, C3H6O)
* Propane-1-ol (C05979, C3H8O)

[Substrate-product pairs]
* NAD+ / NADH (RC00001)
* Propanal / Propane-1-ol (RC00087)

[Pathways]
* Propanoate metabolism (map00640)
* Metabolic pathways (map01100)

[Enzymes]
* 1,3-propanediol dehydrogenase (EC 1.1.1.202)

[Orthologs]
* 1,3-propanediol dehydrogenase (dhaT, K00086)
* 1-propanol dehydrogenase (pduQ, K13921)

[Cross-references]
* RHEA: 50707
